MNXR134779: reaction in the MetaNetX namespace

Reaction: 2-(S-Glutathionyl)acetyl chloride (MNXM1103437) + H2O (WATER) = H(+) (MNXM1) + 2-S-Glutathionyl acetate (MNXM5771) + chloride (MNXM735978)
Mass and charge balanced.
Compounds:
- 2-(S-Glutathionyl)acetyl chloride (MNXM1103437; chebi:34253), C12H18ClN3O7S, charge 0, SMILES N[C@@H](CCC(=O)N[C@@H](CSCC(=O)Cl)C(=O)NCC(=O)O)C(=O)O
- H2O (WATER; mnx:WATER), H2O, charge 0, SMILES [H]O[H]
- H(+) (MNXM1; mnx:PROTON), H, charge 1, SMILES [H+]
- 2-S-Glutathionyl acetate (MNXM5771; chebi:34302), C12H19N3O8S, charge 0, SMILES N[C@@H](CCC(=O)N[C@@H](CSCC(=O)O)C(=O)NCC(=O)O)C(=O)O
- chloride (MNXM735978; chebi:17996), Cl, charge -1, SMILES [Cl-]

The same reaction in each source database:
- ModelSEED rxn04900: H2O + 2-(S-Glutathionyl)acetyl chloride = 2 H+ + Cl- + 2-S-Glutathionyl acetate
- VMH HMR_7094: Water + 2-(S-Glutathionyl)acetyl chloride => h + Chloride + 2-S-glutathionyl acetate
